Leishmania spp
The Mitogen-Activated Protein Kinase (MAPK) Pathway: Role in Immune Evasion by Trypanosomatids. Mercedes Soares-Silva, et al. Front Microbiol. 2016;7:183. PMC4764696, F2

Leishmania spp. model of immune modulation targeting the p38/ERK1/2 MAPK pathway. (A) CD40/ERK1/2 pathway. (B) CD40/p38 MAPK pathway. Leishmania spp. skew the CD40/MAPK signaling pathway, from p38 to ERK1/2, to favor IL-10 production.

Possible Homo sapiens genes, matched automatically to the figure's text: PTPN6, MAPK13, MAPK12, MAPK3, CD40, MAPK1, NELFCD, LYN, IL12A, IL12B, MAPK11, MAP2K2, SYK, CD40LG, MAPK14, TGM6, MAP2K1
